A KEGG ortholog group

Pathways:
* Neuroactive ligand-receptor interaction (map04080)
* Hormone signaling (map04081)

Functional classification:
* KEGG Orthology (KO) > Brite Hierarchies > Protein families: signaling and cellular processes > G protein-coupled receptors
* G protein-coupled receptors > Rhodopsin family > Peptide > Orexin

The ortholog described above: hypocretin (orexin) receptor 2
KEGG ortholog K04239
Symbol: HCRTR2

Genes in model organisms:
* Homo sapiens (human): HCRTR2
* Mus musculus (house mouse): Hcrtr2
* Rattus norvegicus (rat): Hcrtr2
* Danio rerio (zebrafish): hcrtr2

Cross-references:
* GO: 0016499

References:
* Sakurai T et al. Orexins and orexin receptors: a family of hypothalamic neuropeptides and G protein-coupled receptors that regulate feeding behavior. Cell 92:573-85 (1998) PMID:9491897
* Karteris E et al. Expression of human prepro-orexin and signaling characteristics of orexin receptors in the male reproductive system. J Clin Endocrinol Metab 89:1957-62 (2004) doi:10.1210/jc.2003-031778
